Cardiac development (SBML model, repository sybila/biodivine-boolean-models)

Publication: PMID 23056457

Two types of distinct cardiac progenitor cell populations can be identified during early heart development: the first heart field (FHF) and second heart field (SHF) lineage that later form the mature heart. They can be characterized by differential expression of transcription and signaling factors. These regulatory factors influence each other forming a gene regulatory network. Here, we present a core gene regulatory network for early cardiac development based on published temporal and spatial expression data of genes and their interactions. This gene regulatory network was implemented in a Boolean computational model. Simulations reveal stable states within the network model, which correspond to the regulatory states of the FHF and the SHF lineages. Furthermore, we are able to reproduce the expected temporal expression patterns of early cardiac factors mimicking developmental progression. Additionally, simulations of knock-down experiments within our model resemble published phenotypes of mutant mice. Consequently, this gene regulatory network retraces the early steps and requirements of cardiogenic mesoderm determination in a way appropriate to enhance the understanding of heart development.

Compartments: extracellular; cytosol

Species
- exogen_BMP2_I: symbol S_12; in extracellular; fixed. External signaling factor BMP2 number 1
- exogen_canWnt_II: symbol S_1; in cytosol; initial 0; levels 0-1. Exogenous canonical Wnt signaling II
- GATAs: symbol S_2; in cytosol; initial 0; levels 0-1. Transcription factor GATA-4 (human) UniProt AccessionID: P43694 Transcription factor GATA-4 (mouse) UniProt AccessionID: Q08369
- Mesp1: symbol S_3; in cytosol; initial 0; levels 0-1. Transcription factor Mesp1 Human UniProt AccessionID: Q9BRJ9 Mouse UniProt AccessionID: P97309
- Tbx1: symbol S_4; in cytosol; initial 0; levels 0-1. T-box transcription factor 1 Mouse UniProt AccessionID: P70323
- Isl1: symbol S_5; in cytosol; initial 0; levels 0-1. LIM homeodomain transcription factor Islet1 (mouse)
- Bmp2: symbol S_6; in cytosol; initial 0; levels 0-1. Bone morphogenetic protein 2 (mouse) Endothermal signal UniProt Accession ID: P21274
- Nkx2_5: symbol S_7; in cytosol; initial 0; levels 0-1. Early cardiac regulatory gene Nkx-2.5 Human UniProt AccessionID: P52952 Mouse UniProt AccessionID: P42582
- Foxc1_2: symbol S_8; in cytosol; initial 0; levels 0-1. Forkhead box protein C1 UniProt AccessionID: Q12948 Forkhead box protein C2 UniProt AccessionID: Q99958
- Tbx5: symbol S_9; in cytosol; initial 0; levels 0-1. T-box transcription factor TBX5 Gene Name: TBX5 UniProt ID: Q99593 Gene ID: 6910 FHF transcription factor
- Fgf8: symbol S_10; in cytosol; initial 0; levels 0-1. Fibroblast growth factor 8 (mouse) UniProt Accession ID: P37237 Fibroblast growth factor 8 (human) UniProt Accession ID: P55075
- exogen_BMP2_II: symbol S_11; in cytosol; initial 0; levels 0-1. Exogenous BMP2
- Dkk1: symbol S_13; in cytosol; initial 0; levels 0-1. (Human) Uniprot Accession ID: O94907 (Mouse) UniProt Accession ID: O54908
- canWnt: symbol S_14; in cytosol; initial 0; levels 0-1. Canonical Wnt signaling Wnt-3a (mouse) UniProt Accession ID: P27467
- exogen_CanWnt_I: symbol S_15; in cytosol; initial 0; levels 0-1. Exogenous canonical Wnt signaling

Logical rules
- exogen_canWnt_II: level 1 if S_15 = 1; otherwise 0
   inputs: exogen_CanWnt_I (activates)
   exong_canWnt_I positively regulates exogen_canWnt_II [1].
- GATAs: level 1 if S_3 = 1 or S_9 = 1 or S_7 = 1; otherwise 0
   inputs: Mesp1 (activates), Tbx5 (activates), Nkx2_5 (activates)
   Nkx2_5, Mesp1, and Tbx5 all independently up regulate GATAs [1,2,3,4,5,6].
- Mesp1: level 1 if S_14 = 1 and not (S_11 = 1); otherwise 0
   inputs: canWnt (activates), exogen_BMP2_II (inhibits)
   canWnt positively regulates Mesp1 [1,2]. exogen_BMP2_II negatively regulates Mesp1 [1].
- Tbx1: level 1 if S_8 = 1; otherwise 0
   inputs: Foxc1_2 (activates)
   Foxc1_2 positively regulates Tbx1 [1,2,3].
- Isl1: level 1 if S_4 = 1 or S_14 = 1 and S_1 = 1 or S_3 = 1 or S_10 = 1; otherwise 0
   inputs: canWnt (activates), Mesp1 (activates), exogen_canWnt_II (activates), Fgf8 (activates), Tbx1 (activates)
   CanWnt in conjunction with exogen_canWnt_II up regulates Isl1 [1,2,3]. Fgf8 positively regulates Isl1 [1,4]. Mesp1 positively regulates Isl1 [1,5,6]. Tbx1 positively regulates Isl1 [1,7].
- Bmp2: level 1 if S_11 = 1 and not (S_14 = 1); otherwise 0
   inputs: canWnt (inhibits), exogen_BMP2_II (activates)
   Bmp2 is negatively regulated by canWnt [1,2]. Bmp2 is positively regulated by exogen_BMP2_II [1].
- Nkx2_5: level 1 if S_3 = 1 and S_13 = 1 or S_6 = 1 and S_2 = 1 or S_5 = 1 and S_2 = 1 or S_9 = 1 or S_4 = 1; otherwise 0
   inputs: Mesp1 (activates), Isl1 (activates), Tbx5 (activates), GATAs (activates), Bmp2 (activates), Tbx1 (activates), Dkk1 (activates)
   GATAs in conjunction with either Isl1 or Bmp2 up regulate Nkx2_5 [1,2,3,4].  Mesp1 and Dkk1 in conjunction positively regulates Nkx2_5 [1,5,6,7]. Tbx1 positively regulates Nkx2_5 [1,2]. Tbx5 positively regulates Nkx2_5 [1,2,8].
- Foxc1_2: level 1 if S_14 = 1 and S_1 = 1; otherwise 0
   inputs: canWnt (activates), exogen_canWnt_II (activates)
   canWnt and exogen_canWnt_II independently positively regulate Foxc1_2 [1,2,3].
- Tbx5: level 1 if S_9 = 1 and not (S_4 = 1 or S_14 = 1 or S_13 = 1 and not (S_3 = 1) and not (S_9 = 1)) or S_3 = 1 and not (S_4 = 1 or S_14 = 1 or S_13 = 1 and not (S_3 = 1) and not (S_9 = 1)) or S_7 = 1 and not (S_4 = 1 or S_14 = 1 or S_13 = 1 and not (S_3 = 1) and not (S_9 = 1)); otherwise 0
   inputs: Mesp1 (dual effect), canWnt (inhibits), Nkx2_5 (activates), Tbx5 (dual effect), Tbx1 (inhibits), Dkk1 (inhibits)
   Mesp1 activates Tbx5. Dkk1 inhibits Tbx5 when Mesp1 and Tbx5 are inactive. Tbx1 inhibits Tbx5. Tbx5 activates Tbx5. canWnt inhibits Tbx5. Nkx2_5 activates Tbx5.
- Fgf8: level 1 if S_4 = 1 and not (S_3 = 1) or S_8 = 1 and not (S_3 = 1); otherwise 0
   inputs: Mesp1 (inhibits), Foxc1_2 (activates), Tbx1 (activates)
   Foxc1_2 or Tbx1 positively regulate Fgf8 [1,2,3]. Mesp1 negatively regulates Fgf8 [1,4].
- exogen_BMP2_II: level 1 if S_12 = 1; otherwise 0
   inputs: exogen_BMP2_I (activates)
   exogen_BMP2_I positively regulates exogen_BMP2_II [1].
- Dkk1: level 1 if S_14 = 1 and not (S_11 = 1) or S_3 = 1; otherwise 0
   inputs: canWnt (activates), Mesp1 (activates), exogen_BMP2_II (inhibits)
   Mesp1 positively regulates Dkk1 [1,3]. canWnt and not exogen_BMP2_II in conjunction regulate Dkk1 [1,2].
- canWnt: level 1 if S_1 = 1; otherwise 0
   inputs: exogen_canWnt_II (activates)
   exogen_canWnt_II positively regulates canWnt [1].
- exogen_CanWnt_I: level 1 if S_15 = 1; otherwise 0
   inputs: exogen_CanWnt_I (activates)
   exogen_CanWnt_I is regulated by iteself [1].